# WDR4
Organism: Homo sapiens
Identifier: P57081
Protein name: tRNA (guanine-N(7)-)-methyltransferase non-catalytic subunit WDR4

Regulation collected from pathway and interaction resources:
MYC (Myc proto-oncogene protein) activates WDR4 [SPIKE; PMID 17093053]
hsa-miR-25-3p targets the mRNA of WDR4 [miRTarBase; PMID 21953056]
Binding partners, no direction known: FAM118A [HuRI, IntAct; PMID 25416956, 31515488, 32296183]; FEN1 [DIP, IntAct; PMID 26751069]; METTL1 [BioGRID, HINT, HPRD, HuRI, InnateDB, IntAct, SPIKE; PMID 36599982, 36599985, 15861136, 26751069, 33961781, 37369656, 16189514, 25416956, 31515488, 32296183]; RABGGTB [HuRI, IntAct; PMID 25416956, 32296183]

Intercellular roles and location: intracellular